Organism: Homo sapiens
Source: UniProt family, family

Members (2):
- RRM2, RRM2B

Category: Ribonucleoside diphosphate reductase small chain